Organism: Homo sapiens
Source: CollecTRI2
Regulator class: candidate transcription cofactor
Content: signed links from curated resources and from text mining of abstracts (ExTRI2); counts in brackets are statements of an increase or a decrease

Activated targets (4):
- FGD6 (FYVE, RhoGEF and PH domain containing 6): ExTRI2; PMID 35082383
- YAP1 (Yes1 associated transcriptional regulator): ExTRI2; PMID 30344719
- YY1 (YY1 transcription factor): ExTRI2 (2 up, 0 down); PMID 14744866
- FEN1 (flap structure-specific endonuclease 1): ExTRI2; PMID 32732911

Repressed targets (1):
- CDKN1A (cyclin dependent kinase inhibitor 1A): ExTRI2; PMID 27939641

Regulator: YY1AP1 (YY1 associated protein 1)
